Curated chemical-gene interactions, Comparative Toxicogenomics Database
Organism: Oryctolagus cuniculus

Effects on cell and tissue processes:
- [Cholesterol, Dietary affects cholesterol homeostasis] which results in increased abundance of the compound, in Serum (PMID 27941169)
- [Dietary Fats affects cholesterol homeostasis] which affects the abundance of the compound, in Serum (PMID 29372034)
- nilotinib inhibits the reaction [[Cholesterol, Dietary affects cholesterol homeostasis] which results in increased abundance of the compound], in Serum (PMID 27941169)
- protosappanin A inhibits the reaction [[Dietary Fats affects cholesterol homeostasis] which affects the abundance of the compound], in Serum (PMID 29372034)
- Rosuvastatin Calcium inhibits the reaction [[Dietary Fats affects cholesterol homeostasis] which affects the abundance of the compound], in Serum (PMID 29372034)

Compound: Cholesterol, LDL (MeSH D008078)
